Relations of Homo sapiens KIAA1328 in Comparative Toxicogenomics Database, through Pathway Commons

KIAA1328 is affected by (-)-epigallocatechin 3-gallate [PMID 22079256]; 4,4'-sulfonyldiphenol [PMID 31601247]; Aflatoxin B2 alpha [PMID 30157460]; O-methyleugenol [PMID 32234424]; Resveratrol [PMID 23557933]; aflatoxin B1 [PMID 27153756, 30157460]; all-trans-retinoic acid [PMID 23724009, 33167477]; aristolochic acid A [PMID 33212167]; benzo[a]pyrene [PMID 27901495]; bisphenol F [PMID 31601247]; butanal [PMID 26079696]; caffeine [PMID 35688186]; doxorubicin [PMID 29803840]; fulvestrant [PMID 31601247]; gold molecular entity [PMID 34973136]; paracetamol [PMID 22230336, 33387578]; pentanal [PMID 26079696]; potassium chromate [PMID 22079256]; sodium arsenite [PMID 22714537]; sunitinib [PMID 31533062]; titanium dioxide [PMID 34973136].